Organism: Mus musculus
Source: miRTarBase
Content: experimentally tested microRNA to target interactions; genes are those of the organism named

Repressed targets with strong evidence (3):
- Fzd4 (frizzled class receptor 4): Luciferase reporter assay, Western blot (site ACCCTTAAAGGTGGTGCTGCCT, acccttaaaggtggtgctgcct); PMID 18500251
- Numbl (numb-like): Luciferase reporter assay, Western blot (site ccacuuaagccugguccguccu, ccacuuaagccugggaaucaau); PMID 20452318
- Slc25a22 (solute carrier family 25 (mitochondrial carrier, glutamate), member 22): Luciferase reporter assay, qRT-PCR (site uggCUCUCCUGUCCUCCGUCCa); PMID 24109547

Weak evidence from HITS-CLIP, PMID 21258322 (2):
- Htt (huntingtin)
- Prlr (prolactin receptor)

microRNA: mmu-miR-184-3p
